Phospholipase C gamma signaling ( CD4 T cell receptor signaling )
Source: INOH, through Pathway Commons. Organism: Homo sapiens.
The pairs below are inferred automatically from reactions and complexes. Any citations are for those, not for the pair itself. Where INOH names a whole class, such as kinases, every member is listed, tested or not.

Relations between its molecules:
- 1D-myo-inositol 1,4,5-trisphosphate affects ITPR1 [PMID 13678960, 15343367, 33408296]; ITPR3 [PMID 13678960, 15343367].
- 1-phosphatidyl-1D-myo-inositol 4,5-bisphosphate is consumed under control of PLCB1 [PMID 11672421, 11752597, 15219998, 15343367, 17376402]; PLCB2 [PMID 1644792, 11672421, 11752597, 15219998, 15343367, 17376402]; PLCB3, PLCB4 [PMID 1644792, 2167438, 7607669, 7612006, 7633416, 7789993 and 21 more]; PLCG1 [PMID 1644792, 2167438, 7486687, 7607669, 7612006, 7633416 and 27 more]; PLCG2 [PMID 1644792, 2167438, 7607669, 7612006, 7633416, 7789993 and 26 more].
- 1-phosphatidyl-1D-myo-inositol 4,5-bisphosphate is used to produce 1D-myo-inositol 1,4,5-trisphosphate [PMID 7486687, 10579907, 11399424, 11672421, 11752597, 13678960 and 5 more]; diglyceride [PMID 1644792, 2167438, 7486687, 7607669, 7612006, 7633416 and 28 more].
- Each of PLCB1, PLCB2 controls production of 1D-myo-inositol 1,4,5-trisphosphate [PMID 1319997, 1328213, 1708307, 2558572, 3144974, 7683662 and 35 more]; diglyceride [PMID 7612269, 8034732, 11048639, 11118617, 11395409, 11672421 and 4 more].
- PLCB3 controls production of 1D-myo-inositol 1,4,5-trisphosphate [PMID 1319997, 1328213, 1708307, 2558572, 3144974, 7683662 and 35 more]; diglyceride [PMID 1644792, 2167438, 7607669, 7612006, 7612269, 7633416 and 25 more].
- PLCB4 controls production of 1D-myo-inositol 1,4,5-trisphosphate [PMID 11672421, 11752597, 15219998, 15343367, 17376402]; diglyceride [PMID 1644792, 2167438, 7607669, 7612006, 7612269, 7633416 and 25 more].
- PLCG1 controls production of 1D-myo-inositol 1,4,5-trisphosphate [PMID 1319997, 1708307, 2558572, 3144974, 7486687, 8050374 and 34 more]; diglyceride [PMID 1644792, 2167438, 7486687, 7607669, 7612006, 7612269 and 31 more].
- PLCG2 controls production of 1D-myo-inositol 1,4,5-trisphosphate [PMID 1319997, 1708307, 2558572, 3144974, 8125934, 8316840 and 28 more]; diglyceride [PMID 1334462, 1644792, 2167438, 2196173, 7607669, 7612006 and 31 more].
- Each of ITPR1, ITPR3 controls transport of the chemical Ca ++, calcium(II) [PMID 11672421, 11752597, 12461567, 13678960, 15343367].

Genes (8): ITPR1, ITPR3, PLCB1, PLCB2, PLCB3, PLCB4, PLCG1, PLCG2
Small molecules (5): 1-phosphatidyl-1D-myo-inositol 4,5-bisphosphate; 1D-myo-inositol 1,4,5-trisphosphate; Ca ++; calcium(II); diglyceride